EC 3.4.17.18: carboxypeptidase T (BRENDA)
Reaction: releases a C-terminal residue, which may be hydrophobic or positively charged
Class: Hydrolases > Acting on peptide bonds (peptidases) > Metallocarboxypeptidases
Synonyms: carboxypeptidase SG, carboxypeptidase T, CPT, metallocarboxypeptidase T

Smulevitch, S.V.; Osterman, A.L.; Galperina, O.V.; Matz, M.V.; Zagnitko, O.P.; Kadyrov, R.M.; Tsaplina, I.A.; Grishin, N.V.; Chestukhina, G.G.; Stepanov, V.M. Molecular cloning and primary structure of Thermoactinomyces vulgaris carboxypeptidase T. A metalloenzyme endowed with dual substrate specificity (1991), FEBS Lett., 291, 75-78.
Organisms: Thermoactinomyces vulgaris
Protein: cpt (P29068)
Localisation: extracellular
Cloning: expression in Escherichia coli

Teplyakov, A.; Polyakov, K.; Obmolova, G.; Strokopytov, B.; Kuranova, I.; Osterman, A.; Grishin, N.; Smulevitch, S.; Zagnitko, O.; Galperina, O.; Matz, M.; Stepanov, V. Crystal structure of carboxypeptidase T from Thermoactinomyces vulgaris (1992), Eur. J. Biochem., 208, 281-288.
Organisms: Thermoactinomyces vulgaris
Thermal stability: 20 °C (2 h, 50% loss of activity); 37 °C (8 h, 1 mM Ca2+, 20% loss of activity)
Stability: Ca2+ stabilizes against thermal denaturation, contains four binding sites for Ca2+

Stepanov, V.M. Carboxypeptidase T (1995), Methods Enzymol., 248, 675-683.
Organisms: Thermoactinomyces vulgaris, Thermoactinomyces vulgaris INMI
Substrates and products: 2,4-dinitrophenyl-Ala-Ala-Arg + H2O -> 2,4-dinitrophenyl-Ala-Ala + Arg [Thermoactinomyces vulgaris]; 2,4-dinitrophenyl-Ala-Ala-Leu-Arg + H2O -> 2,4-dinitrophenyl-Ala-Ala-Leu + Arg [Thermoactinomyces vulgaris]; cleaves off C-terminal neutral, preferably hydrophobic amino acids, similar to carboxypeptidase A and also arginine and lysine residues that bear cationic groups in their side chains [Thermoactinomyces vulgaris, Thermoactinomyces vulgaris INMI]; N-carbobenzoxy-Ala-Ala-Arg + H2O -> N-carbobenzoxy-Ala-Ala + Arg [Thermoactinomyces vulgaris, Thermoactinomyces vulgaris INMI]; N-carbobenzoxy-Ala-Ala-Leu + H2O -> N-carbobenzoxy-Ala-Ala + Leu [Thermoactinomyces vulgaris, Thermoactinomyces vulgaris INMI]; N-carbobenzoxy-Ala-Ala-Lys + H2O -> N-carbobenzoxy-Ala-Ala + Lys [Thermoactinomyces vulgaris]; N-carbobenzoxy-Ala-Ala-Phe-OH + H2O -> N-carbobenzoxy-Ala-Ala + Phe [Thermoactinomyces vulgaris, Thermoactinomyces vulgaris INMI]; N-carbobenzoxy-Ala-Ala-Trp + H2O -> N-carbobenzoxy-Ala-Ala + Trp [Thermoactinomyces vulgaris, Thermoactinomyces vulgaris INMI]
Metals and ions: Ca2+ (contains four binding sites for Ca2+) [Thermoactinomyces vulgaris]; Zn2+ (contains one Zn2+ ion per molecule) [Thermoactinomyces vulgaris]
Inhibitors (-): 1,10-phenanthroline [Thermoactinomyces vulgaris]; EDTA [Thermoactinomyces vulgaris]; not: phenylmethylsulfonyl fluoride, carbobenzoxy-Ala-Ala-Phe-CH2Cl, Hg2+, p-hydroxymercuribenzoate [Thermoactinomyces vulgaris]
KM: 0.01 mM for N-Carbobenzoxy-Ala-Ala-Trp [Thermoactinomyces vulgaris]; 0.013 mM for N-carbobenzoxy-Ala-Ala-Phe [Thermoactinomyces vulgaris]; 0.026 mM for N-Carbobenzoxy-Ala-Ala-Leu [Thermoactinomyces vulgaris]; 0.78 mM for N-Carbobenzoxy-Ala-Ala-Lys [Thermoactinomyces vulgaris]; 0.92 mM for N-Carbobenzoxy-Ala-Ala-Arg [Thermoactinomyces vulgaris]
kcat: 0.06 s-1 for N-Carbobenzoxy-Ala-Ala-Trp [Thermoactinomyces vulgaris]; 2.6 s-1 for N-carbobenzoxy-Ala-Ala-Phe [Thermoactinomyces vulgaris]; 5 s-1 for N-Carbobenzoxy-Ala-Ala-Lys [Thermoactinomyces vulgaris]; 12.5 s-1 for N-Carbobenzoxy-Ala-Ala-Leu [Thermoactinomyces vulgaris]; 57 s-1 for N-Carbobenzoxy-Ala-Ala-Arg [Thermoactinomyces vulgaris]
Localisation: extracellular [Thermoactinomyces vulgaris]
Subunits: monomer (1 * 38000, SDS-PAGE) [Thermoactinomyces vulgaris]
Molecular weight: 36930 Da (calculation from amino acid sequence) [Thermoactinomyces vulgaris]; 38000 Da (1 * 38000, SDS-PAGE) [Thermoactinomyces vulgaris]
pH optimum: 7-8 [Thermoactinomyces vulgaris]
Thermal stability: 37 °C (8 h, 1 mM Ca2+, 20% loss of activity) [Thermoactinomyces vulgaris]
Stability: Ca2+ stabilizes against thermal denaturation, contains four binding sites for Ca2+ [Thermoactinomyces vulgaris]

Bushueva, A.M.; Shevelev, A.B.; Gumpert, J.; Chestukhina, G.G.; Serkina, A.V.; Hoischen, C.; Matz, M.V.; Kuryatova, M.V.; Stepanov, V.M. Expression of the carboxypeptidase T gene from Thermoactinomyces vulgaris in stable protoplast type L-forms of Proteus mirabilis (1998), FEMS Microbiol. Lett., 159, 145-150.
Organisms: Thermoactinomyces vulgaris
Substrates and products: 2,4-dinitrophenyl-Ala-Ala-Arg + H2O -> 2,4-dinitrophenyl-Ala-Ala + Arg
Localisation: extracellular
Source tissue: culture medium
Stability: resistant against trypsin and subtilisin
Cloning: expression in stable protoplast type L-form of Proteus mirabilis

Stepanov, V.M. Carboxypeptidase T (2004), Handbook of Proteolytic Enzymes (Barrett,A. J. ;Rawlings,N. D. ,Woessner), 1, 835-837.
Organisms: Saccharothrix mutabilis subsp. capreolus, Streptomyces griseus, Thermoactinomyces vulgaris
Protein: P39041 [Saccharothrix mutabilis subsp. capreolus]
Substrates and products: 2,4-dinitrophenyl-Ala-Ala-Arg + H2O -> 2,4-dinitrophenyl-Ala-Ala + Arg [Streptomyces griseus, Thermoactinomyces vulgaris, Saccharothrix mutabilis subsp. capreolus]; 2,4-dinitrophenyl-Ala-Ala-Leu-Arg + H2O -> 2,4-dinitrophenyl-Ala-Ala-Leu + Arg [Streptomyces griseus, Thermoactinomyces vulgaris, Saccharothrix mutabilis subsp. capreolus]
Metals and ions: Ca2+ [Streptomyces griseus, Thermoactinomyces vulgaris, Saccharothrix mutabilis subsp. capreolus]; Zn2+ [Streptomyces griseus, Thermoactinomyces vulgaris, Saccharothrix mutabilis subsp. capreolus]
Inhibitors (-): 1,10-phenanthroline [Saccharothrix mutabilis subsp. capreolus, Streptomyces griseus, Thermoactinomyces vulgaris]; EDTA [Saccharothrix mutabilis subsp. capreolus, Streptomyces griseus, Thermoactinomyces vulgaris]
Subunits: monomer (1 * 36928, deduced from sequence) [Thermoactinomyces vulgaris]; monomer (1 * 48477, deduced from sequence) [Saccharothrix mutabilis subsp. capreolus]; monomer (1 * 48697, deduced from sequence) [Streptomyces griseus]
Molecular weight: 36928 Da (1 * 36928, deduced from sequence) [Thermoactinomyces vulgaris]; 36930 Da (calculated from sequence) [Thermoactinomyces vulgaris]; 48477 Da (1 * 48477, deduced from sequence) [Saccharothrix mutabilis subsp. capreolus]; 48480 Da (calculated from sequence) [Saccharothrix mutabilis subsp. capreolus]; 48697 Da (1 * 48697, deduced from sequence) [Streptomyces griseus]; 48700 Da (calculated from sequence) [Streptomyces griseus]
pH range: 7-8 [Streptomyces griseus, Thermoactinomyces vulgaris, Saccharothrix mutabilis subsp. capreolus]
Temperature range: 60-70 °C [Streptomyces griseus, Thermoactinomyces vulgaris, Saccharothrix mutabilis subsp. capreolus]
pI: 5.3 [Streptomyces griseus, Thermoactinomyces vulgaris, Saccharothrix mutabilis subsp. capreolus]
Stability: Ca2+ important for thermostability [Streptomyces griseus, Thermoactinomyces vulgaris, Saccharothrix mutabilis subsp. capreolus]
Crystal structure: X-ray diffraction at 2.35 A resolution [Thermoactinomyces vulgaris]
Purification: two chromatography steps [Streptomyces griseus, Thermoactinomyces vulgaris, Saccharothrix mutabilis subsp. capreolus]
Names used: carboxypeptidase SG [Streptomyces griseus]; carboxypeptidase T [Thermoactinomyces vulgaris, Saccharothrix mutabilis subsp. capreolus]

Trachuk, L.; Letarov, A.; Kudelina, I.A.; Yusupova, M.P.; Chestukhina, G.G. In vitro refolding of carboxypeptidase T precursor from Thermoactinomyces vulgaris obtained in Escherichia coli as cytoplasmic inclusion bodies (2005), Protein Expr. Purif., 40, 51-59.
Organisms: Thermoactinomyces vulgaris
Substrates and products: 2,4-dinitrophenyl-Ala-Ala-Arg + H2O -> 2,4-dinitrophenyl-Ala-Ala + Arg
Metals and ions: Ca2+ (10 mM, required for enzyme stabilization)
Activators (+): Subtilisin (cleavage of the carboxypeptidase precursor)
Specific activity: 8.2 µmol/min/mg (0.2 ml 50 mM Tris-HCl pH 8.0, 5 mM CaCl2, 0.2 ml 2,4-dinitrophenyl-Ala-Ala-Arg, 37°C)
Source tissue: cell culture
Subunits: monomer (1 * 38000, SDS-PAGE, mature enzyme)
Molecular weight: 38000 Da (SDS-PAGE, mature enzyme)
Thermal stability: 65 °C (10% denatured protein after 2 h at 65°C, 30 mM Tris-HCl pH 9.0, 0.5 M NaCl, 30% glycerol, 2 mM dithiothreitol, 2 mM cysteine, 10 mM CaCl2, rapid denaturing occurs without CaCl2 under the same conditions)
Stability: Ca2+ important for thermostability
Cloning: expression in Escherichia coli
Purification: purification from inclusion bodes
Renaturation: best conditions: 30 mM Tris-HCl pH 9.0, 0.5 M NaCl, 30% glycerol, 2 mM dithiothreitol, 2 mM cysteine, 10 mM CaCl2, 40°C for 12 h
Names used: carboxypeptidase T; CPT

Akparov, V.K.h.; Grishin, A.M.; Yusupova, M.P.; Ivanova, N.M.; Chestukhina, G.G. Structural principles of the wide substrate specificity of Thermoactinomyces vulgaris carboxypeptidase T. Reconstruction of the carboxypeptidase B primary specificity pocket (2007), Biochemistry (Moscow), 72, 416-423.
Organisms: Thermoactinomyces vulgaris
Protein: cpt (P29068)
Substrates and products: 2,4-dinitrophenyl-alanyl-alanyl-arginine + H2O -> 2,4-dinitrophenyl-Ala-Ala + Arg; benzyloxycarbonyl-alanyl-alanyl-leucine + H2O -> benzyloxycarbonyl-Ala-Ala + Leu
KM: 0.02 mM for benzyloxycarbonyl-alanyl-alanyl-leucine (mutant A243G); 0.03 mM for benzyloxycarbonyl-alanyl-alanyl-leucine (mutant A243G/D253G/T255D); 0.04 mM for benzyloxycarbonyl-alanyl-alanyl-leucine (mutant D253G/T255D); 0.09 mM for benzyloxycarbonyl-alanyl-alanyl-leucine (mutant G207S/A243G/D253G/T255D); 0.15 mM for benzyloxycarbonyl-alanyl-alanyl-leucine (mutant G207S/A243G/T250A/D253G/T255D); 3.6 mM for 2,4-dinitrophenyl-alanyl-alanyl-arginine (mutant A243G); 3.6 mM for 2,4-dinitrophenyl-alanyl-alanyl-arginine (mutant D253G/T255D)
kcat: 2-8 s-1 for benzyloxycarbonyl-alanyl-alanyl-leucine (mutant D253G/T255D); 2 s-1 for 2,4-dinitrophenyl-alanyl-alanyl-arginine (mutant A243G); 4.3 s-1 for 2,4-dinitrophenyl-alanyl-alanyl-arginine (mutant D253G/T255D); 6.7 s-1 for benzyloxycarbonyl-alanyl-alanyl-leucine (mutant A243G); 6.8 s-1 for benzyloxycarbonyl-alanyl-alanyl-leucine (mutant G207S/A243G/D253G/T255D); 11.1 s-1 for benzyloxycarbonyl-alanyl-alanyl-leucine (mutant A243G/D253G/T255D); 22.8 s-1 for benzyloxycarbonyl-alanyl-alanyl-leucine (mutant G207S/A243G/T250A/D253G/T255D)
Variants: A243G (successive substitution of residues in the CpT S1'-subsite by similar residues of CpB, retains substrate specificity of the wild-type); A243G/D253G/T255D (successive substitution of residues in the CpT S1'-subsite by similar residues of CpB, retains substrate specificity of the wild-type); D253G/T255D (successive substitution of residues in the CpT S1'-subsite by similar residues of CpB, retains substrate specificity of the wild-type); G207S/A243G/D253G/T255D (successive substitution of residues in the CpT S1'-subsite by similar residues of CpB, retains substrate specificity of the wild-type); G207S/A243G/T250A/D253G/T255D (successive substitution of residues in the CpT S1'-subsite by similar residues of CpB, retains substrate specificity of the wild-type)
Cloning: wild-type and mutant pro-cpT genes cloned into pET23a vector and expressed in the Escherichia coli BL21(DE3)pLysS cells
Purification: native CpT isolated from inclusion bodies, purified by molecular exclusion chromatography and on cation-exchange resin
Application: degradation (reconstruction of the primary specificity pocket of CpT to make it like CpB neither enhances the CpT5 activity with a substrate possessing C-terminal Arg, nor lowers the activity with a substrate carrying C-terminal Leu. Notwithstanding the considerable structural similarity of CpT and CpB, the mechanisms underlying their substrate specificities are different)
Names used: CPT

Grishin, A.M.; Akparov, V.K.h.; Chestukhina, G.G. Leu254 residue and calcium ions as new structural determinants of carboxypeptidase T substrate specificity (2008), Biochemistry (Moscow), 73, 1140-1145.
Organisms: Thermoactinomyces vulgaris
Substrates and products: 2,4-dinitrophenyl-Ala-Ala-Arg + H2O -> 2,4-dinitrophenyl-Ala-Ala + Arg; N-2,4-dinitrophenyl-Ala-Ala-Arg + H2O -> N-2,4-dinitrophenyl-Ala-Ala-Arg + L-arginine; N-benzyloxycarbonyl-Ala-Ala-Glu + H2O -> N-benzyloxycarbonyl-Ala-Ala + L-glutamate; N-benzyloxycarbonyl-Ala-Ala-Leu + H2O -> N-benzyloxycarbonyl-Ala-Ala + L-leucine
Metals and ions: Ca2+
KM: 0.02 mM for N-benzyloxycarbonyl-Ala-Ala-Leu (mutant H68N); 0.046 mM for N-benzyloxycarbonyl-Ala-Ala-Leu (wild-type enzyme); 0.063 mM for N-benzyloxycarbonyl-Ala-Ala-Leu (mutant L254N); 4 mM for 2,4-dinitrophenyl-alanyl-alanyl-arginine (mutant L254N); 4.4 mM for 2,4-dinitrophenyl-alanyl-alanyl-arginine (wild-type enzyme); 5.9 mM for 2,4-dinitrophenyl-alanyl-alanyl-arginine (mutant H68N)
kcat: 5.6 s-1 for N-benzyloxycarbonyl-Ala-Ala-Leu (mutant L254N); 8.4 s-1 for N-benzyloxycarbonyl-Ala-Ala-Leu (mutant H68N); 10 s-1 for N-benzyloxycarbonyl-Ala-Ala-Leu (wild-type enzyme); 14 s-1 for N-2,4-dinitrophenyl-Ala-Ala-Arg (mutant L254N); 15 s-1 for N-2,4-dinitrophenyl-Ala-Ala-Arg (wild-type enzyme); 18 s-1 for N-2,4-dinitrophenyl-Ala-Ala-Arg (mutant H68N)
Variants: H68N (mutant, it is shown that the His68 residue is not a structural determinant of specificity); L254N (mutant, hydrolysis efficiency of substrates with C-terminal Leu and Arg not changed, 28-fold decrease in activity towards the substrate with C-terminal Glu)
pH optimum: 7.5 (activity assay)
Temperature optimum: 25 °C (activity assay, N-benzyloxycarbonyl-Ala-Ala-Leu and N-benzyloxycarbonyl-Ala-Ala-Glu); 37 °C (activity assay, N-2,4-dinitrophenyl-Ala-Ala-Arg)
Cloning: into the vector pET23a for expression in Escherichia coli BL21DE3 pLysS cells
Purification: by gel filtration on a Superdex-75 column and by using a CABS-Sepharose column
Renaturation: refolding after treatment with 8 M urea
Names used: carboxypeptidase T; CPT; metallocarboxypeptidase T

Grishin, A.M.; Akparov, V.K.h.; Chestukhina, G.G. Structural principles of the broad substrate specificity of Thermoactinomyces vulgaris carboxypeptidase T--role of amino acid residues at positions 260 and 262 (2008), Protein Eng. Des. Sel., 21, 545-551.
Organisms: Thermoactinomyces vulgaris
Protein: cpt (P29068)
Substrates and products: N-2,4-dinitrophenyl-Ala-Ala-Arg + H2O -> N-2,4-dinitrophenyl-Ala-Ala-Arg + L-arginine; N-benzyloxycarbonyl-Ala-Ala-Glu + H2O -> N-benzyloxycarbonyl-Ala-Ala + L-glutamate; N-benzyloxycarbonyl-Ala-Ala-Leu + H2O -> N-benzyloxycarbonyl-Ala-Ala + L-leucine
Metals and ions: Ca2+
KM: 0.016 mM for N-benzyloxycarbonyl-Ala-Ala-Leu (mutant CPT D260G); 0.03 mM for N-benzyloxycarbonyl-Ala-Ala-Leu (mutant CPT D260G/T261I); 0.033 mM for N-benzyloxycarbonyl-Ala-Ala-Leu (mutant CPT D260G/T262K); 0.046 mM for N-benzyloxycarbonyl-Ala-Ala-Leu (CPT wild-type); 0.15 mM for N-benzyloxycarbonyl-Ala-Ala-Leu (mutant CPT5); 0.18 mM for N-benzyloxycarbonyl-Ala-Ala-Glu (mutant CPT D260G); 0.3 mM for N-benzyloxycarbonyl-Ala-Ala-Glu (mutant CPT D260G/T262I); 0.45 mM for N-benzyloxycarbonyl-Ala-Ala-Leu (mutant CPT D260G/T262R); 0.65 mM for N-benzyloxycarbonyl-Ala-Ala-Glu (mutant CPT D260G/T262K); 0.75 mM for N-benzyloxycarbonyl-Ala-Ala-Leu (mutant CPT6); 0.8 mM for N-benzyloxycarbonyl-Ala-Ala-Glu (mutant CPT D260G/T262R); 2.8 mM for N-2,4-dinitrophenyl-Ala-Ala-Arg (mutant CPT D260G); 4.4 mM for N-2,4-dinitrophenyl-Ala-Ala-Arg (CPT wild-type)
kcat: 0.04 s-1 for N-2,4-dinitrophenyl-Ala-Ala-Arg (mutant CPT D260G); 1.6 s-1 for N-benzyloxycarbonyl-Ala-Ala-Leu (mutant CPT D260G/T262K); 4.1 s-1 for N-benzyloxycarbonyl-Ala-Ala-Leu (mutant CPT D260G); 5.2 s-1 for N-benzyloxycarbonyl-Ala-Ala-Leu (mutant CPT D260G/T261I); 5.6 s-1 for N-benzyloxycarbonyl-Ala-Ala-Leu (mutant CPT D260G/T262R); 7.1 s-1 for N-benzyloxycarbonyl-Ala-Ala-Leu (mutant CPT6); 7.2 s-1 for N-benzyloxycarbonyl-Ala-Ala-Glu (mutant CPT D260G); 8.5 s-1 for N-benzyloxycarbonyl-Ala-Ala-Glu (mutant CPT D260G/T262I); 10.3 s-1 for N-benzyloxycarbonyl-Ala-Ala-Leu (CPT wild-type); 11.5 s-1 for N-benzyloxycarbonyl-Ala-Ala-Glu (mutant CPT D260G/T262K); 14.6 s-1 for N-2,4-dinitrophenyl-Ala-Ala-Arg (CPT wild-type); 22.8 s-1 for N-benzyloxycarbonyl-Ala-Ala-Leu (mutant CPT5); 23.6 s-1 for N-benzyloxycarbonyl-Ala-Ala-Glu (mutant CPT D260G/T262R)
Variants: D260G (mutant, the influence of residues at positions 260 and 262 on a broad substrate specificity is studied); D260G/T262I (mutant, the influence of residues at positions 260 and 262 on a broad substrate specificity is studied); D260G/T262K (mutant, the influence of residues at positions 260 and 262 on a broad substrate specificity is studied); D260G/T262R (mutant, the influence of residues at positions 260 and 262 on a broad substrate specificity is studied); G215S/A251G/D253_L254insT/T257A/D260G/T262D (mutant CPT6); G215S/A251G/T257A/D260G/T262D (mutant CPT5)
pH optimum: 7.5 (hydrolysis of N-2,4-dinitrophenyl-Ala-Ala-Arg, N-benzyloxycarbonyl-Ala-Ala-Leu and N-benzyloxycarbonyl-Ala-Ala-Glu)
Temperature optimum: 25 °C (hydrolysis of N-benzyloxycarbonyl-Ala-Ala-Leu and N-benzyloxycarbonyl-Ala-Ala-Glu); 37 °C (hydrolysis of N-2,4-dinitrophenyl-Ala-Ala-Arg)
Cloning: into the vector pET23a for expression in Escherichia coli BL21DE3 pLysS cells
Purification: by gel filtration on a Superdex TM 75 column and by using a CABS-Sepharose column
Renaturation: refolding after treatment with 8 M urea
Names used: carboxypeptidase T; CPT

Timofeev, V.I.; Kuznetsov, S.A.; Akparov, V.K.h.; Chestukhina, G.G.; Kuranova, I.P. Three-dimensional structure of carboxypeptidase T from Thermoactinomyces vulgaris in complex with N-BOC-L-leucine (2013), Biochemistry (Moscow), 78, 252-259.
Organisms: Thermoactinomyces vulgaris
Protein: cpt (P29068)
Crystal structure: in complex with N-benzyloxycarbonyl-L-leucine, at 1.38 A resolution. The structure of the complex is almost identical to that of the free carboxypeptidase T molecule, and a SO42- ion is also localized in the active site. The S1 subsite of carboxypeptidase T is a very conservative structure and negligibly differs from corresponding sites of carboxypeptidase A and carboxypeptidase B in the composition and the 3D structure. The S1 subsite is close to the catalytic zinc ion and to the residues Arg71, Arg147, Arg129, and Glu277 important for catalysis

Akparov, V.K.; Timofeev, V.I.; Khaliullin, I.G.; ?vedas, V.; Chestukhina, G.G.; Kuranova, I.P. Structural insights into the broad substrate specificity of carboxypeptidase T from Thermoactinomyces vulgaris (2015), FEBS J., 282, 1214-1224.
Organisms: Thermoactinomyces vulgaris
Protein: cpt (P29068)
Substrates and products: benzyloxycarbonyl-Ala-Ala-Arg + H2O -> benzyloxycarbonyl-Ala-Ala + L-Arg; benzyloxycarbonyl-Ala-Ala-Leu + H2O -> benzyloxycarbonyl-Ala-Ala + L-Leu
KM: 0.04 mM for benzyloxycarbonyl-Ala-Ala-Leu (wild-type, pH 7.5, 25°C); 0.053 mM for benzyloxycarbonyl-Ala-Ala-Leu (mutant D260N, pH 7.5, 25°C); 0.06 mM for benzyloxycarbonyl-Ala-Ala-Leu (mutant T262G, pH 7.5, 25°C); 0.087 mM for benzyloxycarbonyl-Ala-Ala-Leu (mutant D263N, pH 7.5, 25°C); 0.27 mM for benzyloxycarbonyl-Ala-Ala-Leu (mutant L254S, pH 7.5, 25°C); 0.27 mM for benzyloxycarbonyl-Ala-Ala-Arg (mutant L254S, pH 7.5, 25°C); 0.31 mM for benzyloxycarbonyl-Ala-Ala-Leu (mutant T257D, pH 7.5, 25°C); 0.43 mM for benzyloxycarbonyl-Ala-Ala-Leu (mutant L211Q, pH 7.5, 25°C); 0.52 mM for benzyloxycarbonyl-Ala-Ala-Arg (mutant L211Q, pH 7.5, 25°C); 0.59 mM for benzyloxycarbonyl-Ala-Ala-Arg (mutant T262G, pH 7.5, 25°C); 0.67 mM for benzyloxycarbonyl-Ala-Ala-Arg (mutant T257D, pH 7.5, 25°C); 0.69 mM for benzyloxycarbonyl-Ala-Ala-Arg (wild-type, pH 7.5, 25°C); 0.87 mM for benzyloxycarbonyl-Ala-Ala-Arg (mutant D260N, pH 7.5, 25°C); 1.35 mM for benzyloxycarbonyl-Ala-Ala-Arg (mutant D263N, pH 7.5, 25°C)
kcat: 0.6 s-1 for benzyloxycarbonyl-Ala-Ala-Arg (mutant D260N, pH 7.5, 25°C); 1.1 s-1 for benzyloxycarbonyl-Ala-Ala-Leu (mutant D260N, pH 7.5, 25°C); 1.1 s-1 for benzyloxycarbonyl-Ala-Ala-Arg (mutant D263N, pH 7.5, 25°C); 3.6 s-1 for benzyloxycarbonyl-Ala-Ala-Arg (wild-type, pH 7.5, 25°C); 4.6 s-1 for benzyloxycarbonyl-Ala-Ala-Leu (mutant L211Q, pH 7.5, 25°C); 4.6 s-1 for benzyloxycarbonyl-Ala-Ala-Arg (mutant L254S, pH 7.5, 25°C); 4.7 s-1 for benzyloxycarbonyl-Ala-Ala-Leu (wild-type, pH 7.5, 25°C); 5 s-1 for benzyloxycarbonyl-Ala-Ala-Leu (mutant T257D, pH 7.5, 25°C); 6.6 s-1 for benzyloxycarbonyl-Ala-Ala-Leu (mutant L254S, pH 7.5, 25°C); 9.5 s-1 for benzyloxycarbonyl-Ala-Ala-Arg (mutant T257D, pH 7.5, 25°C); 9.7 s-1 for benzyloxycarbonyl-Ala-Ala-Leu (mutant D263N, pH 7.5, 25°C); 9.9 s-1 for benzyloxycarbonyl-Ala-Ala-Leu (mutant T262G, pH 7.5, 25°C); 12.8 s-1 for benzyloxycarbonyl-Ala-Ala-Arg (mutant T262G, pH 7.5, 25°C); 19 s-1 for benzyloxycarbonyl-Ala-Ala-Arg (mutant L211Q, pH 7.5, 25°C)
kcat/KM: 0.68 mM-1 s-1 for benzyloxycarbonyl-Ala-Ala-Arg (mutant D260N, pH 7.5, 25°C); 0.84 mM-1 s-1 for benzyloxycarbonyl-Ala-Ala-Arg (mutant D263N, pH 7.5, 25°C); 5.3 mM-1 s-1 for benzyloxycarbonyl-Ala-Ala-Arg (wild-type, pH 7.5, 25°C); 11 mM-1 s-1 for benzyloxycarbonyl-Ala-Ala-Leu (mutant L211Q, pH 7.5, 25°C); 14.1 mM-1 s-1 for benzyloxycarbonyl-Ala-Ala-Arg (mutant T257D, pH 7.5, 25°C); 15.9 mM-1 s-1 for benzyloxycarbonyl-Ala-Ala-Leu (mutant T257D, pH 7.5, 25°C); 17.4 mM-1 s-1 for benzyloxycarbonyl-Ala-Ala-Arg (mutant L254S, pH 7.5, 25°C); 21.5 mM-1 s-1 for benzyloxycarbonyl-Ala-Ala-Leu (mutant D260N, pH 7.5, 25°C); 21.7 mM-1 s-1 for benzyloxycarbonyl-Ala-Ala-Arg (mutant T262G, pH 7.5, 25°C); 24.3 mM-1 s-1 for benzyloxycarbonyl-Ala-Ala-Leu (mutant L254S, pH 7.5, 25°C); 111 mM-1 s-1 for benzyloxycarbonyl-Ala-Ala-Leu (mutant D263N, pH 7.5, 25°C); 116 mM-1 s-1 for benzyloxycarbonyl-Ala-Ala-Leu (wild-type, pH 7.5, 25°C); 155 mM-1 s-1 for benzyloxycarbonyl-Ala-Ala-Leu (mutant T262G, pH 7.5, 25°C); 360 mM-1 s-1 for benzyloxycarbonyl-Ala-Ala-Arg (mutant L211Q, pH 7.5, 25°C)
Variants: D260N (decrease in activity with both substrates benzyloxycarbonyl-Ala-Ala-Leu and benzyloxycarbonyl-Ala-Ala-Arg); D263N (mutant acquires carboxypeptidase A-like selectivity); L211Q (mutant acquires carboxypeptidase B-like properties); L254S (increase in activity with both substrates benzyloxycarbonyl-Ala-Ala-Leu and benzyloxycarbonyl-Ala-Ala-Arg); T257D (decrease in activity with substrate benzyloxycarbonyl-Ala-Ala-Leu, increase in activity with substrate benzyloxycarbonyl-Ala-Ala-Arg); T262G (increase in catalytic activity)
Crystal structure: carboxypeptidase T complexes with substrate analogs benzylsuccinic acid and (2-guanidinoethylmercapto)succinic acid by molecular replacement at resolutions of 1.57 A and 1.62 A. The conservative Leu211 and Leu254 residues are structural determinants for recognition of hydrophobic substrates, whereas Asp263 is for recognition of positively charged substrates. The Pro248-Asp258 loop interacting with Leu254 and Tyr255 is responsible for recognition of the substrate's C-terminal residue. Substrate binding at the S10 subsite leads to the ligand-dependent shift of this loop, and Leu254 side chain movement induces the conformation rearrangement of the Glu277 residue crucial for catalysis
Names used: CPT

Akparov, V.K.; Timofeev, V.I.; Khaliullin, I.G.; Konstantinova, G.E.; Kuranova, I.P.; Rakitina, T.V.; Svedas, V.K. Mobile loop in the active site of metallocarboxypeptidases as an underestimated determinant of substrate specificity (2018), Biochemistry (Moscow), 83, 1594-1602 .
Organisms: Thermoactinomyces vulgaris
Protein: cpt (P29068)
Substrates and products: N-carbobenzoxy-Ala-Ala-Leu + H2O -> N-carbobenzoxy-Ala-Ala + Leu
Metals and ions: Zn2+ (zinc-dependent enzyme)
Inhibitors (-): N-sulfamoyl-L-phenylalanine
Ki: 0.11 mM for N-sulfamoyl-L-phenylalanine (mutant enzyme A243G, pH and temperature not specified in the publication)
KM: 0.027 mM for N-Carbobenzoxy-Ala-Ala-Leu (wild-type enzyme, pH and temperature not specified in the publication)
kcat: 6 s-1 for N-Carbobenzoxy-Ala-Ala-Leu (wild-type enzyme, pH and temperature not specified in the publication)
Variants: G215S/A251G/T257A/D260G/T262D (mutant enzyme with the primary specificity pocket fully reproducing the one in pancreatic carboxypeptidase B retains the broad, mainly hydrophobic substrate specificity of the wild-type enzyme)
pH optimum: 7.5 (assay at)
Temperature optimum: 25 °C (assay at)
Crystal structure: crystals of the mutant enzyme A243G complexed with N-sulfamoyl-L-phenylalanine are formed under the microgravity conditions by the method of counterx02diffusion through a gel layer in a capillary. The structure of the complex of the CPT G215S/A251G/T257A/D260G/T262D mutant with the transition state analogue N-sulfamoyl-L-phenylalanine is solved at a resolution of 1.35 A and compared it with the structure of similar complex formed by carboxypeptidase T
Cloning: expression of mutant enzyme A243G is carried out Escherichia coli BL21(DE3) pLysS cells
Purification: mutant enzyme A243G

Akparov, V.K.; Timofeev, V.I.; Khaliullin, I.G.; Svedas, V.; Kuranova, I.P.; Rakitina, T.V. Crystal structures of carboxypeptidase T complexes with transition-state analogs (2018), J. Biomol. Struct. Dyn., 36, 3958-3966 .
Organisms: Thermoactinomyces vulgaris
Protein: cpt (P29068)
Substrates and products: broad, predominantly hydrophobic substrate selectivity of this enzyme
pH optimum: 7.5 (assay at)
Temperature optimum: 25 °C (assay at)
Crystal structure: crystals of carboxypeptidase T complexes with the transition-state analogs N-sulfamoyl-L-arginine and N-sulfamoyl-L-phenylalanine are grown in microgravity in a capillary using the counter-diffusion technique. Conformation of the transition state analogue of the hydrophobic substrate in the complex with carboxypeptidase T is similar to that of the ground state analogue
Cloning: expression in the Escherichia coli BL21(DE3)pLysS cells